Organism: Staphylococcus aureus (strain N315)

Sub-pathway: XMP from xanthine
Step 1 of 1: Xanthine phosphoribosyltransferase, gene xpt (SA0373), UniProt Q7A7I5, EC 2.4.2.22
  XMP + diphosphate = xanthine + 5-phospho-alpha-D-ribose 1-diphosphate [RHEA:10800]
  Location: Cytoplasm
  Function: Converts the preformed base xanthine, a product of nucleic acid breakdown, to xanthosine 5'-monophosphate (XMP), so it can be reused for RNA or DNA synthesis.
  Evidence for the pathway: by sequence model

Pathway: XMP biosynthesis via salvage pathway (purine metabolism) in Staphylococcus aureus (strain N315).
